Ortholog: [histone H3]-lysine9 N-trimethyltransferase SETDB2
KEGG ortholog K18494
Symbol: SETDB2
EC: 2.1.1.355

Reactions catalysed:
  Protein lysine + S-Adenosyl-L-methionine <=> Protein N6-methyl-L-lysine + S-Adenosyl-L-homocysteine (R03875)
  S-Adenosyl-L-methionine + Protein N6-methyl-L-lysine <=> S-Adenosyl-L-homocysteine + Protein N6,N6-dimethyl-L-lysine (R04866)
  S-Adenosyl-L-methionine + Protein N6,N6-dimethyl-L-lysine <=> S-Adenosyl-L-homocysteine + Protein N6,N6,N6-trimethyl-L-lysine (R04867)

Pathways:
  Lysine degradation (map00310)
  Metabolic pathways (map01100)

Functional classification:
  KEGG Orthology (KO) > Brite Hierarchies > Protein families: genetic information processing > Chromosome and associated proteins
  Enzymes > 2. Transferases > 2.1  Transferring one-carbon groups > 2.1.1  Methyltransferases > 2.1.1.355  [histone H3]-lysine9 N-trimethyltransferase
  Chromosome and associated proteins > Eukaryotic type > Histone modification proteins > HMTs (histone methyltransferases) > HKMTs (histone lysine methyltransferases)
  Chromosome and associated proteins > Eukaryotic type > Heterochromatin formation proteins > Other heterochromatin formation proteins

Genes in model organisms:
  Homo sapiens (human): SETDB2
  Mus musculus (house mouse): Gm45935, Setdb2
  Rattus norvegicus (rat): Setdb2
  Danio rerio (zebrafish): setdb2

Cross-references:
  GO: 0046974

References:
  Falandry C et al. CLLD8/KMT1F is a lysine methyltransferase that is important for chromosome segregation. J Biol Chem 285:20234-41 (2010) doi:10.1074/jbc.M109.052399
